MNXR172679: homomethionine N-monooxygenase

Reaction: CO2 + 8-(methylsulfanyl)octanal oxime + 3 H2O = pentahomomethionine + 2 O2
Not balanced or not checked.
Compounds:
- CO2 (MNXM13; chebi:16526), CO2, charge 0, SMILES O=C=O
- 8-(methylsulfanyl)octanal oxime (MNXM489518; chebi:50703), C9H19NOS, charge 0, SMILES CSCCCCCCCC=NO
- H2O (WATER; mnx:WATER), H2O, charge 0, SMILES [H]O[H]
- pentahomomethionine (MNXM730736; chebi:50713), C10H21NO2S, charge 0, SMILES CSCCCCCCCC(N)C(=O)O
- O2 (MNXM735438; chebi:15379), O2, charge 0, SMILES O=O
EC numbers: 1.14.14.42 (homomethionine N-monooxygenase)

The same reaction in each source database:
- SABIO-RK 14870: 2 O2 + Pentahomomethionine = 3 H2O + CO2 + 8-Methylthiooctanaldoxime
